Enzyme class EC 4.8.1.-: Lyases > Nitrogen-oxygen lyases > Hydro-lyases

Members:

- EC 4.8.1.1: L-piperazate synthase. N(5)-hydroxy-L-ornithine = (3S)-1,2-diazinane-3-carboxylate + H2O + H(+)
- EC 4.8.1.2: aliphatic aldoxime dehydratase. an aliphatic aldoxime = a nitrile + H2O
- EC 4.8.1.3: indoleacetaldoxime dehydratase. (E)-(indol-3-yl)acetaldehyde oxime = (indol-3-yl)acetonitrile + H2O
- EC 4.8.1.4: phenylacetaldoxime dehydratase. (Z)-phenylacetaldehyde oxime = phenylacetonitrile + H2O
- EC 4.8.1.5: thiohydroximate-O-sulfate sulfate/sulfur-lyase (nitrile-forming). a (Z)-N-(sulfonatooxy)alkanimidothioate = a nitrile + sulfur + sulfate
- EC 4.8.1.6: N-(sulfonatooxy)alkenimidothioic acid sulfate-lyase (epithionitrile-forming). a (Z)-N-(sulfonatooxy)alkenimidothioate = an epithionitrile + sulfate
- EC 4.8.1.7: phenyl-N-(sulfonatooxy)methanimidothioate sulfolyase. (Z)-phenyl-N-(sulfonatooxy)methanimidothioate = benzyl thiocyanate + sulfate
- EC 4.8.1.8: N-(sulfonatooxy)prop-2-enimidothioate sulfolyase. (1) (Z)-N-(sulfonatooxy)prop-2-enimidothioate = allyl thiocyanate + sulfate. (2) (Z)-N-(sulfonatooxy)prop-2-enimidothioate = 2-(thiiran-2-yl)acetonitrile + sulfate
